Ferroptosis mechanism (Figdraw 2
Ferroptosis: A critical link to treatment resistance in esophageal carcinoma. Ming-Xin Tang, et al. iScience. 2025 Jul 18;28(7). PMC12272825, F1

Diagram of the ferroptosis mechanism (Figdraw 2.0 was methodically employed)The major pathways of ferroptosis include both SLC7A11/GPX4 and non-GPX4-dependent pathways that lead to lipid membrane peroxidation, resulting in cellular ferroptosis. PCD, Programmed Cell Death; TF, Transferrin; TFR1, Transferrin Receptor 1; STEAP3, Six Transmembrane Epithelial Antigen of the Prostate 3; PUFAs, Polyunsaturated Fatty Acids; AA-PE, Arachidonic Acid-Phosphatidylethanolamine; LOX, Lipoxygenases; LIP, Labile Iron Pool; SLC7A11, Solute Carrier Family 7 Member 11; SLC3A2, Solute Carrier Family 3 Member 2; GCLC, Glutamate Cysteine Ligase Catalytic Subunit; SCD1, Stearoyl-CoA Desaturase 1; SFA, Saturated Fatty Acids; MUFA, Monounsaturated Fatty Acids; GCH1, GTP Cyclohydrolase 1; BH4, Tetrahydrobiopterin; CoQ, Coenzyme Q; CoQH2, Coenzyme QH2; PLK1, Polo-like Kinase 1; DHODH, Dihydroorotate Dehydrogenase; LDHB, Lactate dehydrogenase B

Automatic matches of the figure's words to Homo sapiens gene names (unchecked): TF, LOX, SLC3A2, STEAP3, SLC7A11, DHODH, LDHB, GCLC, PLK1, GCH1, GPX4
